# RSPO4
Organism: Homo sapiens
Protein name: R-spondin-4

Receptors in cell-cell communication lists:
- LGR6 (Leucine-rich repeat-containing G protein-coupled receptor 6): listed by Baccin 2019 (via LIANA), CellPhoneDB (via LIANA), CellPhoneDB v5, CellTalkDB, Cellinker (via LIANA), ConnectomeDB2025, Guide to Pharmacology (via LIANA), ICELLNET v2, LIANA consensus, LRdb, NicheNet v1, NicheNet v2, OmniPath ligrecextra, Ramilowski 2015, connectomeDB2020, iTALK; Signaling by R-spondin; ligand-receptor; Wnt pathway; secreted ligand; literature supported; stimulation; PMID 24532711, 21727895, 21693646
- LGR4 (Leucine-rich repeat-containing G protein-coupled receptor 4): listed by Baccin 2019 (via LIANA), CellPhoneDB (via LIANA), CellPhoneDB v5, CellTalkDB, Cellinker (via LIANA), ConnectomeDB2025, Guide to Pharmacology (via LIANA), ICELLNET v2, LRdb, NicheNet v1, NicheNet v2, OmniPath ligrecextra, Ramilowski 2015, connectomeDB2020, iTALK; Signaling by R-spondin; ligand-receptor; Wnt pathway; secreted ligand; literature supported; stimulation; PMID 24532711, 21693646, 21727895, 29752411, 24050775, 25504990
- LGR5 (Leucine-rich repeat-containing G protein-coupled receptor 5): listed by Baccin 2019 (via LIANA), CellPhoneDB (via LIANA), CellPhoneDB v5, CellTalkDB, Cellinker (via LIANA), ConnectomeDB2025, Guide to Pharmacology (via LIANA), ICELLNET v2, LRdb, NicheNet v1, NicheNet v2, OmniPath ligrecextra, Ramilowski 2015, connectomeDB2020, iTALK; Signaling by R-spondin; ligand-receptor; Wnt pathway; secreted ligand; literature supported; stimulation; PMID 24532711, 21693646, 21727895
- RNF43 (E3 ubiquitin-protein ligase RNF43): listed by CellCall (via LIANA), Cellinker (via LIANA), LIANA consensus, NicheNet v2
- LGR5+LRP5: listed by Cellinker (via LIANA), ICELLNET (via LIANA), LIANA consensus
- LGR5+LRP6: listed by Cellinker (via LIANA), ICELLNET (via LIANA), LIANA consensus
- ZNRF3 (E3 ubiquitin-protein ligase ZNRF3): listed by CellCall (via LIANA), Cellinker (via LIANA), LIANA consensus
- LGR4+LRP5: listed by ICELLNET (via LIANA), LIANA consensus
- LGR4+LRP6: listed by ICELLNET (via LIANA), LIANA consensus
- LRP5 (Low-density lipoprotein receptor-related protein 5): listed by NicheNet v2
- LRP6 (Low-density lipoprotein receptor-related protein 6): listed by NicheNet v2
- WNT1 (Proto-oncogene Wnt-1): listed by OmniPath ligrecextra; stimulation
- WNT10A (Protein Wnt-10a): listed by OmniPath ligrecextra; stimulation
- WNT10B (Protein Wnt-10b): listed by OmniPath ligrecextra; stimulation
- WNT16 (Protein Wnt-16): listed by OmniPath ligrecextra; stimulation
- WNT2 (Protein Wnt-2): listed by OmniPath ligrecextra; stimulation
- WNT2B (Protein Wnt-2b): listed by OmniPath ligrecextra; stimulation
- WNT3 (Proto-oncogene Wnt-3): listed by OmniPath ligrecextra; stimulation
- WNT3A (Protein Wnt-3a): listed by OmniPath ligrecextra; stimulation
- WNT4 (Protein Wnt-4): listed by OmniPath ligrecextra; stimulation
- WNT6 (Protein Wnt-6): listed by OmniPath ligrecextra; stimulation
- WNT7A (Protein Wnt-7a): listed by OmniPath ligrecextra; stimulation
- WNT7B (Protein Wnt-7b): listed by OmniPath ligrecextra; stimulation
- WNT8A (Protein Wnt-8a): listed by OmniPath ligrecextra; stimulation
- WNT8B (Protein Wnt-8b): listed by OmniPath ligrecextra; stimulation
- WNT9A (Protein Wnt-9a): listed by OmniPath ligrecextra; stimulation
- WNT9B (Protein Wnt-9b): listed by OmniPath ligrecextra; stimulation